Sigma non-opioid intracellular receptor 1 (gene SIGMAR1, UniProt Q99720, HMDBP07857, locus 9p13.3); also called Aging-associated gene 8 protein, SIG-1R, SR-BP, SR31747-binding protein, Sigma 1-type opioid receptor, Sigma1-receptor, Sigma1R, hSigmaR1

Organism: Homo sapiens
Location: Cell membrane; Endoplasmic reticulum membrane; Cell junction; Nucleus outer membrane; Cell projection; Nucleus inner membrane; growth cone; Lipid droplet
General function: Involved in C-8 sterol isomerase activity
Specific function: Functions in lipid transport from the endoplasmic reticulum and is involved in a wide array of cellular functions probably through regulation of the biogenesis of lipid microdomains at the plasma membrane. Involved in the regulation of different receptors it plays a role in BDNF signaling and EGF signaling. Also regulates ion channels like the potassium channel and could modulate neurotransmitter release. Plays a role in calcium signaling through modulation together with ANK2 of the ITP3R-dependent calcium efflux at the endoplasmic reticulum. Plays a role in several other cell functions including proliferation, survival and death. Originally identified for its ability to bind various psychoactive drugs it is involved in learning processes, memory and mood alteration
Domains: ERG2_Sigma1R (PF04622)

Associated metabolites:
Calcium; Dextromethorphan; Remoxipride (PMID 7800667, 10562961); Pentazocine (PMID 8788445, 20021350, 17898305, 18069094, 17622576)

Gene Ontology:
Component: endoplasmic reticulum; organelle; membrane-bounded organelle; intracellular membrane-bounded organelle
Function: isomerase activity; intramolecular oxidoreductase activity; intramolecular oxidoreductase activity, transposing c=c bonds; catalytic activity; c-8 sterol isomerase activity
Process: ergosterol biosynthetic process; ergosterol metabolic process; metabolic process; small molecule metabolic process; alcohol metabolic process; sterol metabolic process

References:
PMID 14702039, PMID 15489334, PMID 15164053, PMID 8954936, PMID 9341151, PMID 9453537, PMID 10406945, PMID 10087012, PMID 11476895, PMID 11687279, PMID 16472803, PMID 15298647